O-(ADP-D-ribosyl)-L-tyrosyl-[protein] (cpd42831) in ModelSEED biochemistry

Formed in:
- NAD + L-tyrosyl-[protein] <=> H+ + Nicotinamide + O-(ADP-D-ribosyl)-L-tyrosyl-[protein] (rxn54432)
Consumed in:
- H2O + O-(ADP-D-ribosyl)-L-tyrosyl-[protein] <=> ADPribose + L-tyrosyl-[protein] (rxn54438)